MNXR173839: pentalenene,NADPH:oxygen 13-oxidoreductase (hydroxylating)

Reaction: pentalenene (MNXM1585) + H(+) (MNXM1) + O2 (MNXM735438) + NADPH (MNXM738702) = NADP(+) (MNXM5) + pentalen-13-ol (MNXM733311) + H2O (WATER)
Mass and charge balanced.
EC numbers: 1.14.13.133 (Transferred entry: 1.14.15.32)

The same reaction in each source database:
- ModelSEED rxn16653 (pentalenene,NADPH:oxygen 13-oxidoreductase (hydroxylating); PtlI; R09812; pentalenene oxygenase; pentalenene,NADPH:oxygen 13-oxidoreductase): NADPH + O2 + H+ + Pentalenene = H2O + NADP + Pentalen-13-ol
